Organism: Escherichia coli O45:K1 (strain S88 / ExPEC)

Sub-pathway: putrescine from agmatine
Step 1 of 1: Agmatinase, gene speB (ECS88_3219), UniProt B7MMC5, EC 3.5.3.11
  agmatine + H2O = urea + putrescine [RHEA:13929]
  Cofactors: Mn(2+)
  Evidence for the pathway: by sequence model

Pathway: putrescine biosynthesis via agmatine pathway (amine and polyamine biosynthesis) in Escherichia coli O45:K1 (strain S88 / ExPEC).
